# Nitric oxide
Organism: Mus musculus

Receptors in cell-cell communication lists:
1. Gucy1a1 (Guanylate cyclase soluble subunit alpha-1): listed by MEBOCOST; metabolite enzyme
2. Gucy1a2 (Guanylate cyclase soluble subunit alpha-2): listed by MEBOCOST; metabolite enzyme
3. Gucy1b1 (Guanylate cyclase soluble subunit beta-1): listed by MEBOCOST; metabolite enzyme
4. Gucy1b2 (Guanylate cyclase soluble subunit beta-2): listed by MEBOCOST; metabolite enzyme